Relations of Homo sapiens RPL5P23 in Comparative Toxicogenomics Database, through Pathway Commons

RPL5P23 is affected by methylparaben [PMID 31745603].